LPS lipid A biosynthesis in Xylella fastidiosa (strain Temecula1 / ATCC 700964)

Class: Bacterial outer membrane biogenesis

Member: Bifunctional protein GlmU, gene glmU (PD_0425), UniProt Q87E93, EC 2.7.7.23, 2.3.1.157
  alpha-D-glucosamine 1-phosphate + acetyl-CoA = N-acetyl-alpha-D-glucosamine 1-phosphate + CoA + H(+) [RHEA:13725]
  N-acetyl-alpha-D-glucosamine 1-phosphate + UTP + H(+) = UDP-N-acetyl-alpha-D-glucosamine + diphosphate [RHEA:13509]
  Cofactors: Mg(2+)
  Location: Cytoplasm
  Function: Catalyzes the last two sequential reactions in the de novo biosynthetic pathway for UDP-N-acetylglucosamine (UDP-GlcNAc). The C-terminal domain catalyzes the transfer of acetyl group from acetyl coenzyme A to glucosamine-1-phosphate (GlcN-1-P) to produce N-acetylglucosamine-1-phosphate (GlcNAc-1-P), which is converted into UDP-GlcNAc by the transfer of uridine 5-monophosphate (from uridine 5-triphosphate), a reaction catalyzed by the N-terminal domain.
  Evidence for the pathway: by sequence model
Member: Lipid-A-disaccharide synthase, gene lpxB (PD_0322), UniProt Q87EI5, EC 2.4.1.182
  a lipid X + a UDP-2-N,3-O-bis[(3R)-3-hydroxyacyl]-alpha-D-glucosamine = a lipid A disaccharide + UDP + H(+) [RHEA:67828]
  Evidence for the pathway: by sequence model
Member: UDP-3-O-acylglucosamine N-acyltransferase, gene lpxD (PD_0325), UniProt Q87EI2, EC 2.3.1.191
  a UDP-3-O-[(3R)-3-hydroxyacyl]-alpha-D-glucosamine + a (3R)-hydroxyacyl-[ACP] = a UDP-2-N,3-O-bis[(3R)-3-hydroxyacyl]-alpha-D-glucosamine + holo-[ACP] + H(+) [RHEA:53836]
  Evidence for the pathway: by sequence model
